MAOA homodimer
Homo sapiens, CORUM

Monoamine oxidases A and B (MAO A and MAO B) are flavin adenine dinucleotide (FAD)-dependent enzymes that play a key role in the metabolism of neurotransmitters, including dopamine, serotonin, adrenaline, and noradrenaline, as well as in the inactivation of exogenous arylalkyl amines. These enzymes are localized on the outer mitochondrial membrane, where they catalyze the oxidative deamination of their respective substrates. Two studies using X-ray cristallography to determine the structure of MAOA found the protein to appear as monomer. However, MAOA from rat also has a dimeric structure (PMID: 30167931).

Functions: mitochondrial outer membrane; dopamine catabolic process; serotonin catabolic process; hydrogen peroxide biosynthetic process
Drugs: Using enzyme activity experiments in MAOA from rat, it was shown that pargyline inhibits the activity of the MAOA homodimer (PMID: 6817759). Using enzyme activity experiments with human MAOA, it was shown that phenelzine inhibits the activity of the MAOA homodimer (PMID: 18426226). Using enzyme activity experiments with human MAOA, it was shown that moclobemide inhibits the activity of the MAOA homodimer (PMID: 21680183).
Cell line: Pichia pastoris
Purification: electron paramagnetic resonance
Reference: PMID 18198902

Subunits (1):
- MAOA (monoamine oxidase A): Amine oxidase [flavin-containing] A; 2 copies
